Pathway figure: DNA replication checkpoint pathways in different organisms
Paper: Transcriptional Analysis of the Candida albicans Cell Cycle. Pierre Côte, et al. Mol Biol Cell. 2009 Jul 15;20(14):3363-3373. PMC2710843, F6
Candidate Homo sapiens genes, from OCR of the figure and alias matching: E2F8, E2F3, E2F6, E2F7, E2F1, E2F4, E2F5, MUC5B, CHEK2, ATR, E2F2, NRM

Caption: DNA replication checkpoint pathways in different organisms. DNA replication block-induced response pathway, including sensors and transducers, is conserved from yeast to humans. Components of the pathway (circles) on the same line are sequence orthologues believed to perform the same function. Dashed circles represent potential components yet to be directly linked to the response pathway. In the three fungi, MCB elements found at DNA replication checkpoint cascade components are marked by a black star: a single star for a MCB element and two stars for MCB-tandem motif. Periodically transcribed subunits are colored according to their approximate time of peak expression (bottom) or in gray if they are constitutively expressed.
